EC 3.4.19.16: glucosinolate gamma-glutamyl hydrolase (BRENDA)
MetaCyc pathways: camalexin biosynthesis; glucosinolate biosynthesis from dihomomethionine; glucosinolate biosynthesis from hexahomomethionine; glucosinolate biosynthesis from homomethionine; glucosinolate biosynthesis from pentahomomethionine; glucosinolate biosynthesis from phenylalanine; glucosinolate biosynthesis from tetrahomomethionine; glucosinolate biosynthesis from trihomomethionine; glucosinolate biosynthesis from tryptophan; glucosinolate biosynthesis from tyrosine

Moldrup, M.E.; Geu-Flores, F.; Olsen, C.E.; Halkier, B.A. Modulation of sulfur metabolism enables efficient glucosinolate engineering (2011), BMC Biotechnol., 11, 12 .
Organisms: Arabidopsis thaliana
Protein: GGP1 (Q9M0A7)
Function: physiological function (transient expression in Nicotiana benthamiana results in increased benzylglucosinolate levels that are accompanied by a high accumulation of the last intermediate in benzylglucosinolate synthesis, desulfobenzylglucosinolate, and a derivative thereof)
Source tissue: leaf
Cloning: expression in Nicotiana benthamiana
Application: synthesis (transient expression in Nicotiana benthamiana results in increased benzylglucosinolate levels that are accompanied by a high accumulation of the last intermediate in benzylglucosinolate synthesis, desulfobenzylglucosinolate, and a derivative thereof. Coexpression of adenosine 5'-phosphosulfate kinase APK2 reduces the accumulation of desulfobenzylglucosinolate and its derivative by more than 98% and increases benzylglucosinolate accumulation 16fold)

Geu-Flores, F.; Nielsen, M.T.; Nafisi, M.; Moldrup, M.E.; Olsen, C.E.; Motawia, M.S.; Halkier, B.A. Glucosinolate engineering identifies a gamma-glutamyl peptidase (2009), Nat. Chem. Biol., 5, 575-577 .
Organisms: Arabidopsis thaliana
Protein: GGP1 (Q9M0A7)
Substrates and products: (Z)-1-(glutathion-S-yl)-N-hydroxy-2-phenylethan-1-imine + H2O -> (Z)-1-(L-cysteinyglycin-S-yl)-N-hydroxy-2-phenylethan-1-imine + L-glutamate
KM: 0.037 mM for (Z)-1-(glutathion-S-yl)-N-hydroxy-2-phenylethan-1-imine (pH not specified in the publication, temperature not specified in the publication)
Function: physiological function (the biological role of GGP1 is to metabolize GSH conjugate intermediates in the biosynthetic pathway of glucosinolates)
Source tissue: leaf
Cloning: expression in Escherichia coli and Nicotiana benthamiana
Names used: At4g30530; GGP1

Geu-Flores, F.; Moldrup, M.E.; Boettcher, C.; Olsen, C.E.; Scheel, D.; Halkier, B.A. Cytosolic gamma-glutamyl peptidases process glutathione conjugates in the biosynthesis of glucosinolates and camalexin in Arabidopsis (2011), Plant Cell, 23, 2456-2469 .
Organisms: Arabidopsis thaliana
Protein: GGP3 (Q9M0A5), GGP1 (Q9M0A7)
Natural substrates and products: (E)-1-(glutathion-S-yl)-N-hydroxy-2-(1H-indol-3-yl)ethan-1-imine + H2O -> (E)-1-(L-cysteinylglycin-S-yl)-N-hydroxy-2-(1H-indol-3-yl)ethan-1-imine + L-glutamate; (glutathion-S-yl)(1H-indol-3-yl)acetonitrile + H2O -> (L-cysteinylglycin-S-yl)(1H-indol-3-yl)acetonitrile + L-glutamate; both GGP1 and GGP3 are able to metabolize nine out of 10 glucosinolate-related GSH conjugates to the corresponding enzymatic products (Cys-Gly conjugates), all of which spontaneously rearrange to their cyclized forms
Function: physiological function (an Arabidopsis thaliana mutant impaired in the production of the gamma-glutamyl peptidases GGP1 and GGP3 has altered glucosinolate levels and accumulates up to 10 related GSH conjugates. The double mutant is impaired in the production of camalexin and accumulates high amounts of the camalexin intermediate GS-indole-3-acetonitrile upon induction); physiological function (an Arabidopsis thaliana mutant impaired in the production of the gamma-glutamyl peptidases GGP1 and GGP3 has altered glucosinolate levels and accumulates up to 10 related GSH conjugates. The double mutant is impaired in the production of camalexin and accumulates high amounts of the camalexin intermediate GS-indole-3-acetonitrile upon induction. In a GGP1 knockdown mutant, the levels of the different glucosinolates are unaltered in 3-week-old rosette leaves)
Localisation: cytosol
Source tissue: high expression in all tissues
Cloning: expression in Escherichia coli
Names used: gamma-glutamyl peptidase 1; gamma-glutamyl peptidase 3; GGP1; GGP3